Glycerol degradation via glycerol kinase pathway in Nostoc sp. (strain PCC 7120 / SAG 25.82 / UTEX 2576)

Class: Polyol metabolism

Sub-pathway: sn-glycerol 3-phosphate from glycerol
Step 1 of 1: Glycerol kinase, gene glpK (all1811), UniProt Q8YW05, EC 2.7.1.30
  glycerol + ATP = sn-glycerol 3-phosphate + ADP + H(+) [RHEA:21644]
  Regulation: Inhibited by fructose 1,6-bisphosphate (FBP).
  Function: Key enzyme in the regulation of glycerol uptake and metabolism. Catalyzes the phosphorylation of glycerol to yield sn-glycerol 3-phosphate.
  Evidence for the pathway: by sequence model
